MNXR191595: delphinidin 3-rutinoside 7-p-hydroxybenzoyl-(glucosyl)-glucosyltransferase

Reaction: delphinidin 3-O-rutinoside-7-O-(6-O-(4-O-(glucosyl)-oxybenzoyl)-glucoside) + 4-hydroxybenzoate + H(+) = delphinidin 3-O-rutinoside-7-O-(6-O-(p-hydroxybenzoyl)-glucoside) + 1-O-(4-hydroxybenzoyl)-beta-D-glucose
Mass and charge balanced.
Compounds:
- delphinidin 3-O-rutinoside-7-O-(6-O-(4-O-(glucosyl)-oxybenzoyl)-glucoside) (MNXM1106805; metacycM:CPD-16560), C46H54O28, charge 0, SMILES C[C@@H]1O[C@@H](OC[C@H]2O[C@@H](OC3=CC4=C([O-])C=C(O[C@@H]5O[C@H](COC(=O)C6=CC=C(O[C@@H]7O[C@H](CO)[C@@H](O)[C@H](O)[C@H]7O)C=C6)[C@@H](O)[C@H](O)[C@H]5O)C=C4[O+]=C3C3=CC(O)=C(O)C(O)=C3)[C@H](O)[C@@H](O)[C@@H]2O)[C@H](O)[C@H](O)[C@H]1O
- 4-hydroxybenzoate (MNXM164; chebi:17879), C7H5O3, charge -1, SMILES O=C([O-])C1=CC=C(O)C=C1
- H(+) (MNXM1; mnx:PROTON), H, charge 1, SMILES [H+]
- delphinidin 3-O-rutinoside-7-O-(6-O-(p-hydroxybenzoyl)-glucoside) (MNXM1106807; metacycM:CPD-16559), C40H44O23, charge 0, SMILES C[C@@H]1O[C@@H](OC[C@H]2O[C@@H](OC3=CC4=C([O-])C=C(O[C@@H]5O[C@H](COC(=O)C6=CC=C(O)C=C6)[C@@H](O)[C@H](O)[C@H]5O)C=C4[O+]=C3C3=CC(O)=C(O)C(O)=C3)[C@H](O)[C@@H](O)[C@@H]2O)[C@H](O)[C@H](O)[C@H]1O
- 1-O-(4-hydroxybenzoyl)-beta-D-glucose (MNXM146047; chebi:145301), C13H16O8, charge 0, SMILES O=C(O[C@@H]1O[C@H](CO)[C@@H](O)[C@H](O)[C@H]1O)C1=CC=C(O)C=C1
EC numbers: 2.4.1

The same reaction in each source database:
- MetaCyc RXN-15353 (delphinidin 3-rutinoside 7-p-hydroxybenzoyl-(glucosyl)-glucosyltransferase): delphinidin 3-O-rutinoside-7-O-(6-O-(p-hydroxybenzoyl)-glucoside) + 1-O-4-hydroxybenzoyl-beta-D-glucose => delphinidin 3-O-rutinoside-7-O-(6-O-(4-O-(glucosyl)-oxybenzoyl)-glucoside) + 4-hydroxybenzoate + H+
